SynGO synapse annotation of Penk
GO-CAM causal activity model. Organism: Rattus norvegicus.
Rationale: Proenkephalin-A is a precursor that is cleaved into 8 peptides, of which Met-enkephalin is one. Met-enkephalin is a major agonist of the Mu-opioid receptor. The paper uses pre-embedding peroxidase immunostaining for electron microscopy to characterize the location of Met5-enkephalin in the rat Nucleus locus coeruleus. The majority of the peroxidase signal is found in presynaptic profiles (examples in figure 2-4). In the presynapse, strong signal was found associated with large-dense core vesicles (examples in figure 2-4). There was also peroxidase signal in the rim of small synaptic vesicles (figure 2 and text) in a subset of labelled terminals. Occasionally plasma membrane immunoreactivity was detected.. Experimental description: Four adult male Sprague-Dawley rats (Taconic Farms, NJ; 200-250 g) were used in this study.
Gene products: Penk

Annotated activities:
1. activity of Penk [PMID 8847409]
   occurs in: neuronal dense core vesicle lumen (part of pons) [PMID 8847409]